Reaction: N(6)-(dimethylallyl)adenosine 5'-diphosphate + NADPH + H2O = 9-ribosyl-trans-zeatin 5'-diphosphate + NADP(+)
Not balanced or not checked.

The same reaction in each source database:
- ModelSEED: H2O + NADPH + Isopentenyl-ADP = NADP + 3 H+ + trans-Zeatin riboside diphosphate

Names: RXN-4306.c; RXN-4306; rxn1150_p

Source identifiers: ModelSEED rxn07843, ModelSEED rxn31846
MetaNetX MNXR135669
